Pathway: carbamoyl phosphate degradation
Organism: Lentilactobacillus hilgardii (Lactobacillus hilgardii)

Class: Metabolic intermediate metabolism

Sub-pathway: CO(2) and NH(3) from carbamoyl phosphate
Step 1 of 1: Carbamate kinase, gene arcC, UniProt Q8G997, EC 2.7.2.2
  hydrogencarbonate + NH4(+) + ATP = carbamoyl phosphate + ADP + H2O + H(+) [RHEA:10152]
  Location: Cytoplasm
